PhnF regulon
Saccharopolyspora erythraea NRRL 2338, RegPrecise 3

Biological process: Phosphonate utilization
Regulator family: GntR/Others
Regulator locus tag: SACE_6649
Regulog: PhnF - Frankineae/Propionibacterineae/Pseudonocardiaceae
Regulator type: Transcription factor
Size: 10 genes in 2 operons
Method: comparative genomics reconstruction; positions are relative to the first gene's start codon

Regulated operons:
Operon SACE_6647-SACE_6646-SACE_6645-SACE_6644-SACE_6643
  Site: ACTGATCTAGACCGTC at -85 (score 4.1)
  SACE_6647: hypothetical protein
  SACE_6646: Similar to phosphoglycolate phosphatase, clustered with ribosomal large subunit pseudouridine synthase C
  SACE_6645: Phosphonate ABC transporter phosphate-binding periplasmic component (TC 3.A.1.9.1)
  SACE_6644: Phosphonate ABC transporter PhnC, ATP-binding
  SACE_6643: phosphonates ABC transporter, permease protein
Operon COG0665-phnX-phnD-phnC-phnE
  Site: ACTGATCTAGACCGTC at -85 (score 4.1)
  COG0665 (SACE_6647): Putative FAD dependent oxidoreductase
  phnX (SACE_6646): Phosphonoacetaldehyde hydrolase (EC 3.11.1.1)
  phnD (SACE_6645): Phosphonate ABC transporter phosphate-binding periplasmic component (TC 3.A.1.9.1)
  phnC (SACE_6644): Phosphonate ABC transporter ATP-binding protein (TC 3.A.1.9.1)
  phnE (SACE_6643): Phosphonate ABC transporter, permease protein
